# Sde_3525 regulon

Organism: Saccharophagus degradans 2-40
Source: RegPrecise 3
Regulator type: Transcription factor
Size: 3 genes in 1 operons
Method: comparative genomics reconstruction; positions are relative to the first gene's start codon

Regulated operons:
- Sde_3525-XAC1547-XAC1546. Site: CACTGTATTACTTGACCAACACACTA at -69 (score 5). Genes: Sde_3525: Transcriptional regulator, GntR family; XAC1547 (Sde_3524): ABC transporter, ATP-binding protein; XAC1546 (Sde_3523): ABC transporter, permease protein.

Biological process: Multidrug resistance; Multidrug efflux
Regulator family: GntR/Others
Regulator locus tag: Sde_3525
Regulog: Sde_3525 - Oceanospirillales/Alteromonadales
